Inflammation‐driven brain and gut barrier dysfunction in stress and mood disorders
Inflammation‐driven brain and gut barrier dysfunction in stress and mood disorders. Ellen Doney, et al. Eur J Neurosci. 2022 May;55(9-10):2851-2894. PMC9290537, F3

Tryptophan metabolism alterations in stress and mood disorders. TRP is an essential amino acid involved in the metabolic pathways for serotonin and KYN. In the latter pathway, TRP is first metabolized by IDO1 to KYN. Pro‐inflammatory cytokines, such as IL‐6, TNF‐a, and IFN‐y (pink dots) increase IDO1 expression, thus the KYN pathway. Increased production of KYN metabolite KYNA and picolinic acid provides neuroprotective effects, while increased production of 3‐HK, 3‐OH‐anthranilic, acid and QUIN have neurotoxic effects (a). In stress and mood disorders, characterized by increased peripheral and central inflammation, TRP‐KYN pathway is favored. Macrophages in the periphery and microglia in the central nervous system metabolize TRP through the KYN pathway to QUIN, a potent NMDAR agonist, which increases glutamatergic neurotransmission and has been linked to depressive behaviors (b). Similarly, in the gut, increased stress‐induced inflammation promotes the metabolism of TRP in KYN, diverting serotonin production and contributing to TRP depletion. Serotonergic deficiency has been linked to gastrointestinal symptoms in mood disorders. Moreover, peripheral TRP depletion leads to central reduction in TRP and serotonin, an effect that is linked to mood symptoms in the disorders. Abbreviations: 3‐HK, 3‐OH‐kynurenine; IDO1, indoleamine 2,3‐dioxygenase‐1; KYN, kynurenine; KYNA, kynurenic acid; NMDAR, N‐methyl‐D‐aspartate receptor; QUIN: quinolinic acid; TRP, Tryptophan
